UTP (cpd00062) in ModelSEED biochemistry

formula C9H11N2O15P3, charge -4, mass 481.0; SMILES O=c1ccn([C@@H]2O[C@H](COP(=O)([O-])OP(=O)([O-])OP(=O)([O-])[O-])[C@@H](O)[C@H]2O)c(=O)[nH]1; InChIKey PGAVKCOVUIYSFO-XVFCMESISA-J

Synonyms: URIDINE 5'-TRIPHOSPHATE; Uridine 5'-triphosphate; Uridine triphosphate; uridine 5'-triphosphate(4-); uridine-5'-triphosphate; uridine-triphosphate

KEGG C00075; MetaCyc UTP; ChEBI 46398; BiGG utp

Formed in:
- ATP + UDP <=> ADP + UTP (rxn00117, EC 2.7.4.6)
- H2O + CTP + H+ => NH3 + UTP (rxn00407, EC 3.5.4.13)
- H2O + UppppU => UTP + 2 H+ + UMP (rxn00714, EC 3.6.1.17)
- PPi + UDPgalacturonate <=> UTP + H+ + D-Galacturonate 1-phosphate (rxn01909, EC 2.7.7.-)
- PPi => UTP (rxn05848, EC 2.7.7.48, 2.7.7.52)
- UTP [inside] + 2 H+ [inside] + UMP [outside] <=> UTP [outside] + 2 H+ [outside] + UMP [inside] (rxn13415)
- PPi + UDP-GLUCOSE <=> UTP + H+ + Glucose-1-P (rxn21892)
- UTP [outside] <=> UTP [inside] (rxn29342)
- UTP [outside] + H+ [outside] <=> UTP [inside] + H+ [inside] (rxn29873)
- dUTP => UTP (rxn30990)
- H2O + dUTP + Ox-Thioredoxin <=> UTP + Red-Thioredoxin (rxn39248)
- H2O + CO2 => Formate + UTP + H+ (rxn44805)
- UDP => UTP (rxn53888)
Consumed in:
- AMP + UTP <=> ADP + UDP (rxn00118, EC 2.7.4.10)
- H2O + UTP => Phosphate + UDP + H+ (rxn00120, EC 3.6.1.15, 3.6.1.39)
- UTP + H+ + Glucose-1-phosphate <=> PPi + UDP-glucose (rxn00213, EC 2.7.7.9)
- UTP + H+ + N-Acetyl-D-glucosamine1-phosphate <=> PPi + UDP-N-acetylglucosamine (rxn00293, EC 2.7.7.23)
- UTP + H+ + D-Galactose 1-phosphate <=> PPi + UDP-galactose (rxn00355, EC 2.7.7.10)
- UTP + Cytidine <=> UDP + CMP + H+ (rxn00368, EC 2.7.1.48)
- ATP + NH3 + UTP <=> ADP + Phosphate + CTP + 2 H+ (rxn00410, EC 6.3.4.2)
- H2O + ATP + L-Glutamine + UTP <=> ADP + Phosphate + L-Glutamate + CTP + 2 H+ (rxn00412, EC 6.3.4.2)
- Pyruvate + UTP <=> UDP + Phosphoenolpyruvate + H+ (rxn00460, EC 2.7.1.40)
- H2O + UTP => PPi + H+ + UMP (rxn00463, EC 3.6.1.19, 3.6.1.8)
- UTP + D-fructose-6-phosphate <=> UDP + H+ + D-fructose-1,6-bisphosphate (rxn00556, EC 2.7.1.11)
- UTP + Uridine <=> UDP + H+ + UMP (rxn00712, EC 2.7.1.48)
- UTP + H+ + 1-Phospho-alpha-D-glucuronate <=> PPi + UDPglucuronate (rxn01005, EC 2.7.7.44)
- UTP + D-Glucuronate 1-phosphate <=> PPi + UDPglucuronate (rxn01006)
- UTP + H+ + alpha-D-Xylose 1-phosphate <=> PPi + UDP-xylose (rxn01074, EC 2.7.7.11)
- UTP + Sedoheptulose7-phosphate <=> UDP + H+ + Sedoheptulose 1,7-bisphosphate (rxn01347, EC 2.7.1.11)
- UTP + H+ + L-Arabinose 1-phosphate <=> PPi + UDP-L-arabinose (rxn02208, EC 2.7.7.37)
- UTP + D-Tagatose 6-phosphate <=> UDP + H+ + D-Tagatose 1,6-biphosphate (rxn02316, EC 2.7.1.11)
- UTP + trdrd <=> H2O + dUTP + trdox (rxn05236, EC 1.17.4.2)
- 0.7706 ATP + 0.9496 GTP + 0.5853 CTP + 0.6331 UTP <=> 2.9386 PPi + mRNA (rxn05295)
- UTP + H+ + beta-L-Arabinose 1-phosphate <=> PPi + UDP-L-arabinose (rxn06306, EC 2.7.7.64)
- UTP + [Protein-PII] <=> PPi + Uridylyl-[protein-PII] (rxn06776, EC 2.7.7.59)
- UTP + flavodoxin (reduced) <=> H2O + dUTP + flavodoxin (oxidized) (rxn09238)
- UTP + H+ + N-Acetyl-D-glucosamine1-phosphate <=> PPi + UDP-N-acetyl-D-galactosamine (rxn09486)
- UTP + Mevalonic acid <=> UDP + H+ + 5-phosphomevalonate (rxn09614)
- UTP + Toxopyrimidine <=> UDP + H+ + 4-Amino-5-phosphomethyl-2-methylpyrimidine (rxn10622)
- UTP + H+ + D-Glucosamine1-phosphate <=> PPi + UDP-glucosamine (rxn10996)
- 0.62 ATP + 0.222 GTP + 0.299 CTP + 0.259 UTP <=> 0.4 ADP + 0.4 Phosphate + PPi + 0.319 mRNA (rxn12361)
- UTP + thioredoxin-dithiol <=> H2O + dUTP + trdox (rxn13138)
- 2 H2O + UTP => 2 Phosphate + 2 H+ + UMP (rxn13414, EC 3.6.1.5)
- 100 H2O + 127 ATP + 23 GTP + 23 CTP + 27 UTP <=> 100 ADP + 100 Phosphate + 100 PPi + 100 H+ + RNA, Shewanella oneidensis MR-1 (rxn13743)
- UTP + beta-L-Aldose 1-phosphate <=> PPi + UDP-sugar (rxn14361, EC 2.7.7.64)
- UTP + beta-D-Fructose 6-phosphate <=> UDP + H+ + beta-D-Fructose 1,6-bisphosphate (rxn15065, EC 2.7.1.11)
- UTP + Sugar-1-Phosphate <=> PPi + UDP-sugar (rxn17712, EC 2.7.7.64)
- UTP + H+ + N-Acetyl-D-galactosamine 1-phosphate <=> PPi + UDP-N-acetyl-D-galactosamine (rxn17713, EC 2.7.7.64, 2.7.7.83)
- UTP + H+ + Glucose-1-phosphate <=> PPi + UDP-GLUCOSE (rxn19777, EC 2.7.7.9)
- UTP + H+ + beta-L-Arabinose 1-phosphate <=> PPi + UDP-L-ARABINOSE (rxn24286, EC 2.7.7.37)
- UTP + 2 H+ + Reduced-flavodoxins <=> H2O + dUTP + Oxidized-flavodoxins (rxn26472)
- UTP + Gln-B <=> PPi + URIDYLYL-PROTEIN-PII (rxn27431, EC 2.7.7.59)
- UTP + H+ + N-Acetyl-alpha-D-glucosamine 1-phosphate <=> PPi + UDP-N-acetylglucosamine (rxn28025, EC 2.7.7.23)
- UTP + PROTEIN-PII2 <=> PPi + URIDYLYL-PII2 (rxn28794, EC 2.7.7.59)
- UTP <=> PPi + UTP_biomass (rxn31145)
- 0.246 ATP + 0.239 GTP + 0.259 CTP + 0.258 UTP + 0.254 dATP + 0.246 dGTP + 0.268 dCTP + 0.259 TTP <=> Nucleic_acids (rxn31599)
- UTP <=> PPi + C00075_biomass (rxn31639)
- UTP + D-fructose-6-phosphate => ADP + UDP + D-fructose-1,6-bisphosphate (rxn31652, EC 2.7.1.11)
- UTP + N-acetyl-glucosamine-1-phosphate <=> PPi + UDP-N-acetylglucosamine (rxn32390, EC 2.7.7.23)
- UTP + 2 H+ + Reduced flavodoxin <=> H2O + dUTP + Oxidized flavodoxin (rxn32887)
- UTP + H+ + L-Fuculose1-phosphate <=> PPi + UDP-fucose (rxn35667, EC 2.7.7.64)
- UTP + H+ + L-Xylulose 1-phosphate <=> PPi + UDP-D-xylulose (rxn35668, EC 2.7.7.64)
- UTP + H+ + alpha-L-galactose-1-phosphate <=> PPi + UDP-galactose (rxn35669, EC 2.7.7.64)
- UTP + H+ + N-Acetyl-D-glucosamine1-phosphate <=> PPi + UDP-N-acetyl-D-mannosamine (rxn35670, EC 2.7.7.64)
- UTP + Deoxycytidine <=> UDP + H+ + dCMP (rxn36689, EC 2.7.1.74)
- UTP + phytolmonophosphate <=> UDP + Phytyl diphosphate (rxn37302, EC 2.7.4.-)
- UTP + H+ + N-Acetyl-D-galactosamine 1-phosphate <=> PPi + UDP-GalNAc (rxn40781, EC 2.7.7.83)
- UTP + Deoxyguanosine <=> UDP + H+ + dGMP (rxn41512)
- UTP + H+ + D-Galactose 1-phosphate <=> PPi + UDP-D-galactopyranose (rxn42452, EC 2.7.7.10, 2.7.7.64)
- UTP + Deoxyadenosine <=> UDP + H+ + dAMP (rxn47121)
- UTP + Phosphate monoester <=> PPi + UDP-sugar (rxn48816)
- UTP + [protein-PII]-L-tyrosine <=> PPi + [protein-PII]-uridylyl-L-tyrosine (rxn48851)
- UTP + RNA(N) <=> PPi + RNA(n)-3'-uridine ribonucleotide (rxn48932)
- Formate + UTP + H+ => H2O + CO2 + dUTP (rxn53185)
- ATP + UTP <=> 2 PPi + 3',3'-cUAMP (rxn54876)
- 2 UTP <=> 2 PPi + c-di-UMP (rxn54882)
- CTP + UTP <=> 2 PPi + cyclic CMP-UMP (rxn54883)
- UTP + Geranylgeraniol <=> UDP + H+ + (2E,6E,10E)-geranylgeranyl monophosphate (rxn55469)
- UTP + L-seryl-[protein] <=> PPi + uridylyl-L-seryl-[protein] (rxn55724)
- UTP + L-threonyl-[protein] <=> PPi + uridylyl-L-threonyl-[protein] (rxn55725)
- UTP <=> PPi + uridine 3'5'-cyclic monophosphate (rxn56746)